# Targets of FKH2

Organism: Saccharomyces cerevisiae S288C
Source: Saccharomyces Genome Database

Targets (190):
- YNCP0017C (tK(UUU)P), tRNA-Lys: chromatin immunoprecipitation-chip
- LTE1 (YAL024C), mitotic regulator LTE1: chromatin immunoprecipitation-chip
- FRT2 (YAL028W), Frt2p: chromatin immunoprecipitation-chip
- MYO4 (YAL029C), myosin 4: chromatin immunoprecipitation-chip
- CDC19 (YAL038W), pyruvate kinase CDC19: chromatin immunoprecipitation-chip, cellular response to heat
- HTB2 (YBL002W), histone H2B: chromatin immunoprecipitation-chip, cellular response to heat
- HTA2 (YBL003C), histone H2A: chromatin immunoprecipitation-chip, cellular response to heat
- HHF1 (YBR009C), histone H4: chromatin immunoprecipitation-chip
- HHT1 (YBR010W), histone H3: chromatin immunoprecipitation-chip
- SCO1 (YBR037C), Cu-binding protein SCO1: chromatin immunoprecipitation-chip
- CHS2 (YBR038W), chitin synthase CHS2: chromatin immunoprecipitation-chip
- YBR053C, regucalcin: chromatin immunoprecipitation-chip
- YRO2 (YBR054W), Yro2p: chromatin immunoprecipitation-chip
- NRG2 (YBR066C), Nrg2p: chromatin immunoprecipitation-chip, cellular response to heat
- BAP2 (YBR068C), branched-chain amino acid permease BAP2: chromatin immunoprecipitation-chip, cellular response to heat
- HSP26 (YBR072W), chaperone protein HSP26: chromatin immunoprecipitation-chip, cellular response to heat
- RDH54 (YBR073W), DNA-dependent ATPase RDH54: chromatin immunoprecipitation-chip, cellular response to heat
- SLM4 (YBR077C), Slm4p: chromatin immunoprecipitation-chip
- ECM33 (YBR078W), Ecm33p: chromatin immunoprecipitation-chip
- PHO3 (YBR092C), acid phosphatase PHO3: chromatin immunoprecipitation-chip
- PHO5 (YBR093C), acid phosphatase PHO5: chromatin immunoprecipitation-chip
- PBY1 (YBR094W), putative tubulin tyrosine ligase: chromatin immunoprecipitation-chip
- FES1 (YBR101C), Hsp70 nucleotide exchange factor FES1: chromatin immunoprecipitation-chip, cellular response to heat
- LYS2 (YBR115C), L-aminoadipate-semialdehyde dehydrogenase: chromatin immunoprecipitation-chip, cellular response to heat
- YBR138C, uncharacterized protein: chromatin immunoprecipitation-chip
- ATG42 (YBR139W), carboxypeptidase C: chromatin immunoprecipitation-chip
- ICS2 (YBR157C), Ics2p: chromatin immunoprecipitation-chip
- AMN1 (YBR158W), Amn1p: chromatin immunoprecipitation-chip
- YBR196C-A, uncharacterized protein: chromatin immunoprecipitation-chip, cellular response to heat
- AGP1 (YCL025C), amino acid transporter AGP1: chromatin immunoprecipitation-chip, cellular response to heat
- SPB1 (YCL054W), 27S pre-rRNA (guanosine2922-2'-O)-methyltransferase: chromatin immunoprecipitation-chip
- CIT2 (YCR005C), citrate (Si)-synthase CIT2: chromatin immunoprecipitation-chip, cellular response to heat
- PGK1 (YCR012W), phosphoglycerate kinase: chromatin immunoprecipitation-chip, cellular response to heat
- HSP30 (YCR021C), Hsp30p: chromatin immunoprecipitation-chip, cellular response to heat
- KNH1 (YDL049C), Knh1p: chromatin immunoprecipitation-chip, cellular response to heat
- DUN1 (YDL101C), serine/threonine protein kinase DUN1: chromatin immunoprecipitation-chip
- YDL124W, aldo-keto reductase superfamily protein: chromatin immunoprecipitation-chip, cellular response to heat
- AIT1 (YDL180W), Ait1p: chromatin immunoprecipitation-chip, cellular response to heat
- LYS20 (YDL182W), homocitrate synthase LYS20: chromatin immunoprecipitation-chip, cellular response to heat
- RCR2 (YDR003W), Rcr2p: chromatin immunoprecipitation-chip, cellular response to heat
- PST2 (YDR032C), flavodoxin-like fold family protein: chromatin immunoprecipitation-chip
- MRH1 (YDR033W), Mrh1p: chromatin immunoprecipitation-chip
- BAP3 (YDR046C), amino acid transporter BAP3: chromatin immunoprecipitation-chip, cellular response to heat
- TPI1 (YDR050C), triose-phosphate isomerase TPI1: chromatin immunoprecipitation-chip, cellular response to heat
- SED1 (YDR077W), Sed1p: chromatin immunoprecipitation-chip, cellular response to heat
- SWI5 (YDR146C), DNA-binding transcription factor SWI5: chromatin immunoprecipitation-chip
- EKI1 (YDR147W), bifunctional choline kinase/ethanolamine kinase EKI1: chromatin immunoprecipitation-chip
- KGD2 (YDR148C), dihydrolipoyl transsuccinylase: chromatin immunoprecipitation-chip
- NUM1 (YDR150W), Num1p: chromatin immunoprecipitation-chip
- GIR2 (YDR152W), Gir2p: chromatin immunoprecipitation-chip, cellular response to heat
- ENT5 (YDR153C), Ent5p: chromatin immunoprecipitation-chip, cellular response to heat
- CPR1 (YDR155C), peptidylprolyl isomerase CPR1: chromatin immunoprecipitation-chip, cellular response to heat
- RPA14 (YDR156W), DNA-directed RNA polymerase I subunit RPA14: chromatin immunoprecipitation-chip, cellular response to heat
- AHA1 (YDR214W), Aha1p: chromatin immunoprecipitation-chip, cellular response to heat
- YDR222W, uncharacterized protein: chromatin immunoprecipitation-chip
- YAP6 (YDR259C), Yap6p: chromatin immunoprecipitation-chip
- DIN7 (YDR263C), exodeoxyribonuclease DIN7: chromatin immunoprecipitation-chip
- ARO10 (YDR380W), phenylpyruvate decarboxylase ARO10: chromatin immunoprecipitation-chip, cellular response to heat
- YHP1 (YDR451C), Yhp1p: chromatin immunoprecipitation-chip
- PPN1 (YDR452W), endopolyphosphatase: chromatin immunoprecipitation-chip
- GNP1 (YDR508C), glutamine permease GNP1: chromatin immunoprecipitation-chip, cellular response to heat
- PMP2 (YEL017C-A), proteolipid ATPase: chromatin immunoprecipitation-chip, cellular response to heat
- IES6 (YEL044W), Ies6p: chromatin immunoprecipitation-chip, cellular response to heat
- VHR2 (YER064C), Vhr2p: chromatin immunoprecipitation-chip, cellular response to heat
- RNR1 (YER070W), ribonucleotide-diphosphate reductase subunit RNR1: chromatin immunoprecipitation-chip
- RTT105 (YER104W), Rtt105p: chromatin immunoprecipitation-chip, cellular response to heat
- DSE1 (YER124C), Dse1p: chromatin immunoprecipitation-chip
- RSP5 (YER125W), NEDD4 family E3 ubiquitin-protein ligase: chromatin immunoprecipitation-chip
- MDJ1 (YFL016C), Mdj1p: chromatin immunoprecipitation-chip, cellular response to heat
- ALK1 (YGL021W), protein kinase ALK1: chromatin immunoprecipitation-chip
- MIG1 (YGL035C), transcription factor MIG1: chromatin immunoprecipitation-chip, cellular response to heat
- SDS23 (YGL056C), Sds23p: chromatin immunoprecipitation-chip, cellular response to heat
- CDC20 (YGL116W), ubiquitin-protein transferase activating protein CDC20: chromatin immunoprecipitation-chip
- YGR035C, uncharacterized protein: chromatin immunoprecipitation-chip, cellular response to heat
- RME1 (YGR044C), Rme1p: chromatin immunoprecipitation-chip, cellular response to heat
- MUP1 (YGR055W), Mup1p: chromatin immunoprecipitation-chip, cellular response to heat
- ERG25 (YGR060W), methylsterol monooxygenase: chromatin immunoprecipitation-chip, cellular response to heat
- DBF2 (YGR092W), serine/threonine-protein kinase DBF2: chromatin immunoprecipitation-chip
- BTN2 (YGR142W), Btn2p: chromatin immunoprecipitation-chip, cellular response to heat
- YGR146C-A, uncharacterized protein: chromatin immunoprecipitation-chip, cellular response to heat
- RTS3 (YGR161C), Rts3p: chromatin immunoprecipitation-chip, cellular response to heat
- YGR161W-C, uncharacterized protein: chromatin immunoprecipitation-chip, cellular response to heat
- TDH3 (YGR192C), glyceraldehyde-3-phosphate dehydrogenase (phosphorylating) TDH3: chromatin immunoprecipitation-chip, cellular response to heat
- SNG1 (YGR197C), Sng1p: chromatin immunoprecipitation-chip, cellular response to heat
- YPP1 (YGR198W), Ypp1p: chromatin immunoprecipitation-chip, cellular response to heat
- YGR210C, uncharacterized protein: chromatin immunoprecipitation-chip, cellular response to heat
- ZPR1 (YGR211W), zinc finger-containing protein ZPR1: chromatin immunoprecipitation-chip, cellular response to heat
- LSC2 (YGR244C), succinate--CoA ligase (GDP-forming) subunit beta: chromatin immunoprecipitation-chip, cellular response to heat
- YHL008C, uncharacterized protein: chromatin immunoprecipitation-chip, cellular response to heat
- RIM4 (YHL024W), Rim4p: chromatin immunoprecipitation-chip
- WSC4 (YHL028W), Wsc4p: chromatin immunoprecipitation-chip
- OCA5 (YHL029C), Oca5p: chromatin immunoprecipitation-chip
- RRM3 (YHR031C), DNA helicase: chromatin immunoprecipitation-chip
- ERC1 (YHR032W), Erc1p: chromatin immunoprecipitation-chip
- GIC1 (YHR061C), Gic1p: chromatin immunoprecipitation-chip
- MTC6 (YHR151C), Mtc6p: chromatin immunoprecipitation-chip
- SPO12 (YHR152W), Spo12p: chromatin immunoprecipitation-chip
- MPC2 (YHR162W), mitochondrial pyruvate carrier: chromatin immunoprecipitation-chip, cellular response to heat
- OYE2 (YHR179W), NADPH dehydrogenase: chromatin immunoprecipitation-chip, cellular response to heat
- BAR1 (YIL015W), aspartyl protease BAR1: chromatin immunoprecipitation-chip, cellular response to heat
- SIM1 (YIL123W), putative glucosidase SIM1: chromatin immunoprecipitation-chip
- ASG1 (YIL130W), Asg1p: chromatin immunoprecipitation-chip
- FKH1 (YIL131C), forkhead family transcription factor FKH1: chromatin immunoprecipitation-chip
- YAP5 (YIR018W), Yap5p: chromatin immunoprecipitation-chip, cellular response to heat
- KAR2 (YJL034W), Hsp70 family ATPase KAR2: chromatin immunoprecipitation-chip, cellular response to heat
- IRC8 (YJL051W), Irc8p: chromatin immunoprecipitation-chip
- ARG3 (YJL088W), ornithine carbamoyltransferase: chromatin immunoprecipitation-chip, cellular response to heat
- YJL107C, uncharacterized protein: chromatin immunoprecipitation-chip, cellular response to heat
- DPI8 (YJL133C-A), Dpi8p: chromatin immunoprecipitation-chip, cellular response to heat
- HSP150 (YJL159W), heat shock protein HSP150: chromatin immunoprecipitation-chip, cellular response to heat
- SSC1 (YJR045C), Hsp70 family ATPase SSC1: chromatin immunoprecipitation-chip, cellular response to heat
- TAH11 (YJR046W), Tah11p: chromatin immunoprecipitation-chip, cellular response to heat
- JSN1 (YJR091C), Jsn1p: chromatin immunoprecipitation-chip
- BUD4 (YJR092W), Bud4p: chromatin immunoprecipitation-chip
- AIM26 (YKL037W), Aim26p: chromatin immunoprecipitation-chip, cellular response to heat
- FBA1 (YKL060C), fructose-bisphosphate aldolase FBA1: chromatin immunoprecipitation-chip, cellular response to heat
- CWP1 (YKL096W), Cwp1p: chromatin immunoprecipitation-chip, cellular response to heat
- UTH1 (YKR042W), SUN family protein UTH1: chromatin immunoprecipitation-chip
- SSA2 (YLL024C), Hsp70 family chaperone SSA2: chromatin immunoprecipitation-chip, cellular response to heat
- HSP104 (YLL026W), chaperone ATPase HSP104: chromatin immunoprecipitation-chip, cellular response to heat
- ISA1 (YLL027W), Fe-binding Fe/S cluster assembly protein ISA1: chromatin immunoprecipitation-chip, cellular response to heat
- UBI4 (YLL039C), ubiquitin: chromatin immunoprecipitation-chip, cellular response to heat
- YLR108C, uncharacterized protein: chromatin immunoprecipitation-chip, cellular response to heat
- RKM5 (YLR137W), S-adenosylmethionine-dependent methyltransferase: chromatin immunoprecipitation-chip, cellular response to heat
- YLR152C, uncharacterized protein: chromatin immunoprecipitation-chip, cellular response to heat
- UPS2 (YLR168C), Ups2p: chromatin immunoprecipitation-chip, cellular response to heat
- CDC123 (YLR215C), cell proliferation protein CDC123: chromatin immunoprecipitation-chip, cellular response to heat
- CTS1 (YLR286C), chitinase: chromatin immunoprecipitation-chip
- EXG1 (YLR300W), glucan 1,3-beta-glucosidase: chromatin immunoprecipitation-chip
- TMA10 (YLR327C), Tma10p: chromatin immunoprecipitation-chip, cellular response to heat
- BDF1 (YLR399C), chromatin-binding protein BDF1: chromatin immunoprecipitation-chip
- SUR7 (YML052W), Sur7p: chromatin immunoprecipitation-chip
- YML053C, uncharacterized protein: chromatin immunoprecipitation-chip
- RPS1B (YML063W), 40S ribosomal protein eS1 RPS1B: chromatin immunoprecipitation-chip
- TEM1 (YML064C), Ras family GTPase TEM1: chromatin immunoprecipitation-chip
- TSL1 (YML100W), trehalose 6-phosphate synthase/phosphatase complex subunit: chromatin immunoprecipitation-chip, cellular response to heat
- CUE4 (YML101C), Cue4p: chromatin immunoprecipitation-chip, cellular response to heat
- ERO1 (YML130C), ER oxidoreductin: chromatin immunoprecipitation-chip, cellular response to heat
- PLB1 (YMR008C), lysophospholipase: chromatin immunoprecipitation-chip, cellular response to heat
- EIS1 (YMR031C), Eis1p: chromatin immunoprecipitation-chip, cellular response to heat
- AAC1 (YMR056C), ADP/ATP carrier protein AAC1: chromatin immunoprecipitation-chip, cellular response to heat
- FET3 (YMR058W), ferroxidase FET3: chromatin immunoprecipitation-chip, cellular response to heat
- ADH3 (YMR083W), alcohol dehydrogenase ADH3: chromatin immunoprecipitation-chip, cellular response to heat
- SPC24 (YMR117C), kinetochore-associated Ndc80 complex subunit SPC24: chromatin immunoprecipitation-chip
- NCW1 (YMR122W-A), Ncw1p: chromatin immunoprecipitation-chip, cellular response to heat
- DDR48 (YMR173W), DNA damage-responsive protein 48: chromatin immunoprecipitation-chip, cellular response to heat
- SSO2 (YMR183C), syntaxin: chromatin immunoprecipitation-chip
- ADD37 (YMR184W), Add37p: chromatin immunoprecipitation-chip
- CMC4 (YMR194C-B), Cmc4p: chromatin immunoprecipitation-chip, cellular response to heat
- VTI1 (YMR197C), v-SNARE protein VTI1: chromatin immunoprecipitation-chip
- CIK1 (YMR198W), Cik1p: chromatin immunoprecipitation-chip
- CLN1 (YMR199W), cyclin CLN1: chromatin immunoprecipitation-chip
- CUS1 (YMR240C), U2 snRNP complex subunit CUS1: chromatin immunoprecipitation-chip, cellular response to heat
- LST8 (YNL006W), TOR complex subunit LST8: chromatin immunoprecipitation-chip, cellular response to heat
- ASI3 (YNL008C), putative ubiquitin-protein ligase ASI3: chromatin immunoprecipitation-chip, cellular response to heat
- HHF2 (YNL030W), histone H4: chromatin immunoprecipitation-chip, cellular response to heat
- HHT2 (YNL031C), histone H3: chromatin immunoprecipitation-chip, cellular response to heat
- OCA2 (YNL056W), Oca2p: chromatin immunoprecipitation-chip
- YNL058C, uncharacterized protein: chromatin immunoprecipitation-chip
- APJ1 (YNL077W), Apj1p: chromatin immunoprecipitation-chip, cellular response to heat
- APC1 (YNL172W), anaphase promoting complex subunit 1: chromatin immunoprecipitation-chip
- MDG1 (YNL173C), Mdg1p: chromatin immunoprecipitation-chip
- TDA7 (YNL176C), Tda7p: chromatin immunoprecipitation-chip
- YNR014W, uncharacterized protein: chromatin immunoprecipitation-chip, cellular response to heat
- ADH1 (YOL086C), alcohol dehydrogenase ADH1: chromatin immunoprecipitation-chip, cellular response to heat
- VPS21 (YOR089C), Rab family GTPase VPS21: chromatin immunoprecipitation-chip, cellular response to heat
- RAS1 (YOR101W), Ras family GTPase RAS1: chromatin immunoprecipitation-chip, cellular response to heat
- IDH2 (YOR136W), isocitrate dehydrogenase (NAD(+)) IDH2: chromatin immunoprecipitation-chip, cellular response to heat
- ENV9 (YOR246C), Env9p: chromatin immunoprecipitation-chip
- SRL1 (YOR247W), Srl1p: chromatin immunoprecipitation-chip
- MBF1 (YOR298C-A), multiprotein-bridging factor 1: chromatin immunoprecipitation-chip, cellular response to heat
- YOR302W, uncharacterized protein: chromatin immunoprecipitation-chip, cellular response to heat
- CIP1 (YPL014W), Cip1p: chromatin immunoprecipitation-chip, cellular response to heat
- HST2 (YPL015C), histone deacetylase HST2: chromatin immunoprecipitation-chip, cellular response to heat
- SKS1 (YPL026C), putative serine/threonine protein kinase SKS1: chromatin immunoprecipitation-chip, cellular response to heat
- ALD6 (YPL061W), aldehyde dehydrogenase (NADP(+)) ALD6: chromatin immunoprecipitation-chip, cellular response to heat
- HOS3 (YPL116W), histone deacetylase: chromatin immunoprecipitation-chip
- IDI1 (YPL117C), isopentenyl-diphosphate delta-isomerase IDI1: chromatin immunoprecipitation-chip
- GIP3 (YPL137C), protein phosphatase regulator GIP3: chromatin immunoprecipitation-chip, cellular response to heat
- KIP2 (YPL155C), Kip2p: chromatin immunoprecipitation-chip
- PRM4 (YPL156C), pheromone-regulated protein PRM4: chromatin immunoprecipitation-chip, cellular response to heat
- YAR1 (YPL239W), Yar1p: chromatin immunoprecipitation-chip, cellular response to heat
- HSP82 (YPL240C), Hsp90 family chaperone HSP82: chromatin immunoprecipitation-chip, cellular response to heat
- CIN2 (YPL241C), GTPase-activating protein CIN2: chromatin immunoprecipitation-chip, cellular response to heat
- IQG1 (YPL242C), Iqg1p: chromatin immunoprecipitation-chip
- ATG41 (YPL250C), Atg41p: chromatin immunoprecipitation-chip, cellular response to heat
- DIP5 (YPL265W), dicarboxylic amino acid permease: chromatin immunoprecipitation-chip, cellular response to heat
- CIT3 (YPR001W), citrate (Si)-synthase CIT3: microarray RNA expression level
- GLN1 (YPR035W), glutamate--ammonia ligase: chromatin immunoprecipitation-chip
- CLB2 (YPR119W), B-type cyclin CLB2: chromatin immunoprecipitation-chip

Regulator gene: YNL068C, forkhead family transcription factor FKH2
